SynGO synapse annotation of Plat
GO-CAM causal activity model. Organism: Rattus norvegicus.
Rationale: 25/11/2017 eg Evidence for activity-dependent release is provided by the study by Lochner et al. (2005) PMID 16555239. Accordingly the site of action is supposedly the synaptic cleft or the perisynaptic space. Experimental description: Low density primary cultures of dissociated neurons fromembryonic day 18 rat hippocampi were prepared essentiallyas described previously (Banker and Goslin, 1998)" 26/11/2017 Pim - Overexpressed eGFP-tPA is of rat species; "The rat tPA gene used in these con-structs contained t...."
Gene products: Plat

Annotated activities:
1. activity of Plat [PMID 16555239]
   occurs in: postsynapse (part of glutamatergic synapse (part of hippocampal formation)) [PMID 16555239]